Organism: Pelagibacter ubique (strain HTCC1062)

Member: Anhydro-N-acetylmuramic acid kinase, gene anmK (SAR11_0736), UniProt Q4FMN4, EC 2.7.1.170
  1,6-anhydro-N-acetyl-beta-muramate + ATP + H2O = N-acetyl-D-muramate 6-phosphate + ADP + H(+) [RHEA:24952]
  Function: Catalyzes the specific phosphorylation of 1,6-anhydro-N-acetylmuramic acid (anhMurNAc) with the simultaneous cleavage of the 1,6-anhydro ring, generating MurNAc-6-P. Is required for the utilization of anhMurNAc either imported from the medium or derived from its own cell wall murein, and thus plays a role in cell wall recycling.
  Evidence for the pathway: by sequence model

Pathway: peptidoglycan recycling (cell wall biogenesis) in Pelagibacter ubique (strain HTCC1062).
